DCK
Type: protein
Organism: Homo sapiens
Identifier: P27707
Protein name: Deoxycytidine kinase

Curated causal relations that act on it:
1. ATM (Serine-protein kinase ATM) up-regulates the activity of DCK by phosphorylation at Ser74 (EFEELTMsQKNGGNV).
  Evidence (PMID 22850745; Homo sapiens): Here we report that ATM phosphorylation of dCK on Serine 74 is essential to activate the G2/M checkpoint in response to DNA damage. Together, these results indicate that the dCK-Cdk1 interaction is enhanced in response to DNA damage and that ATM mediated dCK Serine 74 phosphorylation is required for the interaction.
  Evidence (PMID 27879648): Deoxycytidine kinase (dCK) is a key enzyme in deoxyribonucleoside salvage and the anti-tumor activity for many nucleoside analogs. dCK is activated in response to ionizing radiation (IR)-induced DNA damage and it is phosphorylated on Serine 74 by the Ataxia-Telangiectasia Mutated (ATM) kinase in order to activate the cell cycle G2/M checkpoint.
2. ATR (Serine/threonine-protein kinase ATR) up-regulates the activity of DCK by phosphorylation at Ser74 (EFEELTMsQKNGGNV).
  Evidence (PMID 26620371; Homo sapiens): Since activation of dCK by IR was not prevented by KU-60019 at longer times, but could be suppressed if the ATR inhibitor was combined with the ATM inhibitor, we propose that dCK is activated by ATR when ATM is inhibited. Taken together, these data indicate that ATR, like ATM [15], can directly phosphorylate dCK at Ser 74 in vitro and thereby increase its activity.Most dCK activators share the feature of inducing DNA damage followed by DNA damage response, a complex signaling network aimed to preserve genome integrity.
3. CSNK1D (Casein kinase I isoform delta) up-regulates the activity of DCK by phosphorylation at Ser74 (EFEELTMsQKNGGNV).
  Evidence (PMID 20637175): We showed that recombinant CKI delta phosphorylated several residues of bacterially overexpressed dCK: Ser-74, but also Ser-11, Ser-15, and Thr-72. Phosphorylation of dCK by CKI delta correlated with increased activity reaching at least 4-fold. Site-directed mutagenesis demonstrated that only Ser-74 phosphorylation was involved in dCK activation by CKI delta,
  Evidence (PMID 20637175; Homo sapiens): Site-directed mutagenesis demonstrated that only Ser-74 phosphorylation was involved in Deoxycytidine kinase activation by CKI delta, strengthening the key role of this residue in the control of Deoxycytidine kinase activity. We showed that recombinant CKI delta phosphorylated several residues of bacterially overexpressed Deoxycytidine kinase: Ser-74, but also Ser-11, Ser-15, and Thr-72.
4. PP2CA_R1A_R2A (complex: PPP2R1A, PPP2R2A, PPP2CA) down-regulates the activity of DCK by dephosphorylation at Ser74 (EFEELTMsQKNGGNV).
  Evidence (PMID 24462681): Protein phosphatase 2A regulates deoxycytidine kinase activity via Ser-74 dephosphorylation Deoxycytidine kinase (dCK) is a critical enzyme for activation of anticancer nucleoside analogs. Its activity is controlled via Ser-74 phosphorylation. Here, we investigated which Ser/Thr phosphatase dephosphorylates Ser-74. In cells, the PP1/PP2A inhibitor okadaic acid increased both dCK activity and Ser-74 phosphorylation
5. PP2Ca_R1A_Bd (complex: PPP2R1A, PPP2CA, PPP2R5D) down-regulates the activity of DCK by dephosphorylation at Ser74 (EFEELTMsQKNGGNV).
  Evidence (PMID 24462681): Protein phosphatase 2A regulates deoxycytidine kinase activity via Ser-74 dephosphorylation Deoxycytidine kinase (dCK) is a critical enzyme for activation of anticancer nucleoside analogs. Its activity is controlled via Ser-74 phosphorylation. Here, we investigated which Ser/Thr phosphatase dephosphorylates Ser-74. In cells, the PP1/PP2A inhibitor okadaic acid increased both dCK activity and Ser-74 phosphorylation
6. PPP2CA (Serine/threonine-protein phosphatase 2A catalytic subunit alpha isoform) down-regulates the activity of DCK by dephosphorylation at Ser74 (EFEELTMsQKNGGNV).
  Evidence (PMID 24462681): Protein phosphatase 2A regulates deoxycytidine kinase activity via Ser-74 dephosphorylation Deoxycytidine kinase (dCK) is a critical enzyme for activation of anticancer nucleoside analogs. Its activity is controlled via Ser-74 phosphorylation. Here, we investigated which Ser/Thr phosphatase dephosphorylates Ser-74. In cells, the PP1/PP2A inhibitor okadaic acid increased both dCK activity and Ser-74 phosphorylation